Glycerol degradation via glycerol kinase pathway in Bacillus thuringiensis (strain Al Hakam)

Class: Polyol metabolism

Sub-pathway: sn-glycerol 3-phosphate from glycerol
Step 1 of 1: Glycerol kinase, gene glpK (BALH_0918), UniProt A0RAP3, EC 2.7.1.30
  glycerol + ATP = sn-glycerol 3-phosphate + ADP + H(+) [RHEA:21644]
  Regulation: Activated by phosphorylation and inhibited by fructose 1,6-bisphosphate (FBP).
  Function: Key enzyme in the regulation of glycerol uptake and metabolism. Catalyzes the phosphorylation of glycerol to yield sn-glycerol 3-phosphate.
  Evidence for the pathway: by sequence model
